Transcription factor: FLI1 (Fli-1 proto-oncogene, ETS transcription factor)
Organism: Homo sapiens
Source: CollecTRI
Content: signed transcription factor to target gene interactions collected from curated and text-mined resources

Activated targets (29):
- AURKA (aurora kinase A): ExTRI, NTNU curated; PMID 19074838
- AURKB (aurora kinase B): ExTRI, NTNU curated; PMID 19074838
- CCL2 (C-C motif chemokine ligand 2): CytReg, ExTRI; PMID 23108091, 25108845
- CCND1 (cyclin D1): ExTRI, NTNU curated; PMID 18413612
- CCNE1 (cyclin E1): ExTRI, NTNU curated; PMID 15818598
- CXCL2 (C-X-C motif chemokine ligand 2): CytReg; PMID 27889620
- CXCL6 (C-X-C motif chemokine ligand 6): CytReg; PMID 28507181
- ERG (ETS transcription factor ERG): ExTRI, NTNU curated, SIGNOR, TRRUST; PMID 21536859
- EYA3 (EYA transcriptional coactivator and phosphatase 3): ExTRI, TRRUST; PMID 22723308
- FLI1 (Fli-1 proto-oncogene, ETS transcription factor): ExTRI, NTNU curated, TRRUST; PMID 10975680, 11991951, 12556498, 16206264, 16829517, 17606295, 17720906, 19001092, 19829305, 20110178, 24058639, 24727028 and 2 more
- FOXM1 (forkhead box M1): TRRUST; PMID 23365673
- GATA1 (GATA binding protein 1): ExTRI, NTNU curated, TRRUST; PMID 12724402, 20110178, 21205096, 8510925
- GATA2 (GATA binding protein 2): GEREDB; PMID 18718762
- GLI1 (GLI family zinc finger 1): ExTRI, NTNU curated; PMID 19189974
- GP1BA (glycoprotein Ib platelet subunit alpha): ExTRI, GEREDB; PMID 12724402
- GP6 (glycoprotein VI platelet): ExTRI, GEREDB, SIGNOR, TRRUST; PMID 12359731
- GP9 (glycoprotein IX platelet): ExTRI, NTNU curated, SIGNOR, TRRUST; PMID 10194443, 12556498, 12724402, 15466856
- ID2 (inhibitor of DNA binding 2): TRRUST; PMID 12447693
- IL10 (interleukin 10): SIGNOR, TRRUST; PMID 20879862
- IL27 (interleukin 27): CytReg; PMID 26900987
- KDR (kinase insert domain receptor): GEREDB; PMID 18718762
- MPL (MPL proto-oncogene, thrombopoietin receptor): ExTRI, NTNU curated, SIGNOR, TRRUST; PMID 15466856, 8639837
- MYC (MYC proto-oncogene, bHLH transcription factor): ExTRI, NTNU curated; PMID 8164678
- NR4A1 (nuclear receptor subfamily 4 group A member 1): GOA; PMID 31146003
- PLD1 (phospholipase D1): ExTRI, NTNU curated; PMID 16964281
- PLD2 (phospholipase D2): ExTRI, NTNU curated; PMID 16964281
- TAL1 (TAL bHLH transcription factor 1, erythroid differentiation factor): GEREDB; PMID 18718762
- TERT (telomerase reverse transcriptase): ExTRI, NTNU curated, TRRUST; PMID 14611815, 14678994
- UPP1 (uridine phosphorylase 1): ExTRI, NTNU curated; PMID 12874036, 16537893

Repressed targets (10):
- hsa-miR-708-5p: TRRUST; PMID 22723308
- HBB (hemoglobin subunit beta): ExTRI, GEREDB; PMID 12556498
- COL1A2 (collagen type I alpha 2 chain): ExTRI, NTNU curated, SIGNOR, TRRUST; PMID 11278621, 19158279, 22591006, 24058639
- HOXA10 (homeobox A10): ExTRI, SIGNOR; PMID 17688409
- IGFBP3 (insulin like growth factor binding protein 3): ExTRI, TRRUST; PMID 15282325, 21531709
- CDKN1C (cyclin dependent kinase inhibitor 1C): ExTRI, NTNU curated; PMID 11423975, 20933505
- IL6 (interleukin 6): CytReg; PMID 25155007
- ANKRD26 (ankyrin repeat domain 26): SIGNOR; PMID 24430186
- MMP1 (matrix metallopeptidase 1): ExTRI, TRRUST; PMID 14550555, 15972796, 16829517, 9178763
- PHLDA1 (pleckstrin homology like domain family A member 1): ExTRI, TRRUST; PMID 22323082

Targets with no sign in the literature, counted as activated by default (58):
- BCL2 (BCL2 apoptosis regulator): ExTRI; PMID 17727680
- BCL2L1 (BCL2 like 1): ExTRI; PMID 12432261
- CASP3 (caspase 3): ExTRI; PMID 20103643
- CCK (cholecystokinin): TRRUST; PMID 17438102
- CCN2 (cellular communication network factor 2): ExTRI, NTNU curated, TRRUST; PMID 16469114, 16829517
- CD34 (CD34 molecule): ExTRI; PMID 23974199
- CD79A (CD79a molecule): ExTRI; PMID 14500810, 18641300
- CD99 (CD99 molecule (Xg blood group)): ExTRI; PMID 22986530
- CDKN1A (cyclin dependent kinase inhibitor 1A): ExTRI, NTNU curated; PMID 12560328, 18757425, 20153576
- CDKN1B (cyclin dependent kinase inhibitor 1B): ExTRI; PMID 14871979
- CDKN2A (cyclin dependent kinase inhibitor 2A): HTRI; PMID 19340300
- CFC1 (cryptic, EGF-CFC family member 1): ExTRI; PMID 10330185
- CREBBP (CREB binding lysine acetyltransferase): ExTRI; PMID 17884818
- DDIT3 (DNA damage inducible transcript 3): ExTRI, GEREDB, NTNU curated; PMID 10510472
- DHX9 (DExH-box helicase 9): ExTRI; PMID 16740692
- DKK1 (dickkopf Wnt signaling pathway inhibitor 1): ExTRI; PMID 20019092
- ELF1 (E74 like ETS transcription factor 1): ExTRI; PMID 17606295
- EP300 (EP300 lysine acetyltransferase): TRRUST; PMID 24058639
- EPO (erythropoietin): ExTRI; PMID 10330185
- ESR1 (estrogen receptor 1): ExTRI; PMID 21451544
- ETS2 (ETS proto-oncogene 2, transcription factor): ExTRI; PMID 8246959
- EWSR1 (EWS RNA binding protein 1): ExTRI; PMID 10975680, 16206264
- EZH2 (enhancer of zeste 2 polycomb repressive complex 2 subunit): ExTRI; PMID 19289832, 19502792
- FLT3LG (fms related receptor tyrosine kinase 3 ligand): ExTRI, NTNU curated; PMID 23320737
- GATA4 (GATA binding protein 4): ExTRI; PMID 22056786
- GJA1 (gap junction protein alpha 1): ExTRI; PMID 23313578
- HBA2 (hemoglobin subunit alpha 2): ExTRI; PMID 19282832
- HDAC1 (histone deacetylase 1): TRRUST; PMID 24058639
- HGF (hepatocyte growth factor): ExTRI; PMID 15972796
- HMOX1 (heme oxygenase 1): ExTRI, NTNU curated, TRRUST; PMID 10022513, 16310515
- IGF1 (insulin like growth factor 1): ExTRI; PMID 18648544
- INPP5D (inositol polyphosphate-5-phosphatase D): ExTRI; PMID 20445019
- ITGA2B (integrin subunit alpha 2b): ExTRI, TRRUST; PMID 10194443, 12356738, 15232614, 15466856
- ITSN1 (intersectin 1): ExTRI; PMID 20153576
- KAT2B (lysine acetyltransferase 2B): ExTRI; PMID 17884818
- KLF1 (KLF transcription factor 1): ExTRI; PMID 12556498
- L1CAM (L1 cell adhesion molecule): ExTRI; PMID 15782144
- LMO2 (LIM domain only 2): ExTRI; PMID 20676125
- LOX (lysyl oxidase): ExTRI; PMID 21148317
- MDM2 (MDM2 proto-oncogene): ExTRI; PMID 15592502, 20153576
- MIR145 (microRNA 145): ExTRI; PMID 21217773
- NR0B1 (nuclear receptor subfamily 0 group B member 1): ExTRI; PMID 16206264, 18591936
- PF4 (platelet factor 4): ExTRI, TRRUST; PMID 21931859, 23848403
- PLEK (pleckstrin): ExTRI; PMID 17628529
- PRKCB (protein kinase C beta): ExTRI; PMID 22930730
- PTPN1 (protein tyrosine phosphatase non-receptor type 1): ExTRI; PMID 15782144
- PTPN13 (protein tyrosine phosphatase non-receptor type 13): ExTRI; PMID 15782144
- RARA (retinoic acid receptor alpha): ExTRI; PMID 9444955
- RB1 (RB transcriptional corepressor 1): ExTRI; PMID 10330185
- RUNX1 (RUNX family transcription factor 1): ExTRI, NTNU curated; PMID 22983443
- S1PR1 (sphingosine-1-phosphate receptor 1): ExTRI; PMID 20228226
- SNAP25 (synaptosome associated protein 25): ExTRI; PMID 15021903
- SPI1 (Spi-1 proto-oncogene): ExTRI; PMID 9858537
- STYXL1 (serine/threonine/tyrosine interacting like 1): ExTRI; PMID 15735734
- TEK (TEK receptor tyrosine kinase): ExTRI, NTNU curated; PMID 24727028
- TGFBR2 (transforming growth factor beta receptor 2): ExTRI, GEREDB, TRRUST; PMID 10508522, 10749119, 14534527
- TNC (tenascin C): ExTRI, NTNU curated; PMID 10618716, 16245312
- TPO (thyroid peroxidase): ExTRI; PMID 9305885
